dithiopyr
Mus musculus, Comparative Toxicogenomics Database, MeSH C071869

Interactions in context:
- dithiopyr binds to and results in increased activity of NR1I2 protein (PMID 33049310)
- dithiopyr binds to and results in increased activity of PPARG protein (PMID 33049310)
